ticam1 (ZFIN:ZDB-GENE-040219-2)
Organism: Danio rerio
Type: Gene Ontology causal activity model

Annotated activities:
- ticam1 acts causally upstream of or within positive regulation of canonical NF-kappaB signal transduction [direct assay: PMID 18390719]
- ticam1 acts causally upstream of or within positive regulation of interferon-beta production [direct assay: PMID 18390719]
- ticam1 has protein binding; input sigirr [physical interaction: PMID 27206770]
- ticam1 has protein binding [physical interaction: PMID 17372010]
- ticam1 has protein binding; input ripk1l [physical interaction: PMID 17372010]
Other statements:
- ticam1 (located in Golgi apparatus) [direct assay: PMID 18390719]